Curated chemical-gene interactions, Comparative Toxicogenomics Database
Organism: Rattus norvegicus

Effects on cell and tissue processes:
- the compound results in increased histamine secretion mediated by immunoglobulin, in Prefrontal Cortex (PMID 18346050)

Compound: Atomoxetine Hydrochloride (MeSH D000069445)
